Sncg (MGI:MGI:1298397)
Organism: Mus musculus
Type: Gene Ontology causal activity model

Annotated activities:
- Sncg acts causally upstream of or within regulation of dopamine secretion [genetic interaction: PMID 18333965]
- Sncg acts causally upstream of or within chemical synaptic transmission (occurs in hippocampus) [genetic interaction: PMID 20974939]
- Sncg acts causally upstream of or within synapse organization (occurs in hippocampus CA3) [genetic interaction: PMID 20974939]
- Sncg acts causally upstream of or within adult locomotory behavior [genetic interaction: PMID 18333965]
- Sncg acts causally upstream of or within regulation of neurotransmitter secretion [genetic interaction: PMID 18333965]
Other statements:
- Sncg (located in axon (part of motor neuron)) [direct assay: PMID 9801372]
- Sncg (located in axon (part of motor neuron; part of peripheral nervous system)) [direct assay: PMID 14585981]
- Sncg (located in axon (part of sensory neuron)) [direct assay: PMID 9801372]
- Sncg (located in axon (part of sensory neuron; part of peripheral nervous system)) [direct assay: PMID 14585981]
- Sncg (located in axon (part of trigeminal ganglion; part of neuron)) [direct assay: PMID 10195122]
- Sncg (located in axon) [direct assay: PMID 15147505]
- Sncg (located in cytoplasm (part of CNS neuron (sensu Vertebrata); part of substantia nigra)) [direct assay: PMID 15147505]
- Sncg (located in cytoplasm (part of dopaminergic neuron; part of substantia nigra)) [direct assay: PMID 15147505]
- Sncg (located in cytoplasm (part of motor neuron)) [direct assay: PMID 9801372]
- Sncg (located in cytoplasm (part of sensory neuron)) [direct assay: PMID 9801372]
- Sncg (located in cytoplasm) [direct assay: PMID 14585981]
- Sncg (located in neuronal cell body (part of CNS neuron (sensu Vertebrata); part of substantia nigra)) [direct assay: PMID 15147505]
- Sncg (located in neuronal cell body (part of dopaminergic neuron; part of substantia nigra)) [direct assay: PMID 15147505]
- Sncg (located in neuronal cell body (part of motor neuron)) [direct assay: PMID 9801372]
- Sncg (located in neuronal cell body (part of motor neuron; part of peripheral nervous system)) [direct assay: PMID 14585981]
- Sncg (located in neuronal cell body (part of sensory neuron)) [direct assay: PMID 9801372]
- Sncg (located in neuronal cell body (part of trigeminal ganglion; part of neuron)) [direct assay: PMID 10195122]